dolichol and dolichyl phosphate biosynthesis

Organisms with evidence: Saccharomyces cerevisiae, Homo sapiens
Source: MetaCyc

Steps:
1. (2E,6E)-farnesyl diphosphate + 13 isopentenyl diphosphate => di-trans, poly-cis-polyprenyl diphosphate (C80) + 13 diphosphate (EC 2.5.1.87; RXN-9969)
   enzyme: cis-prenyltransferase [Saccharomyces cerevisiae], encoded by NUS1 (YDL193W) + SRT1 (YMR101C), NUS1 (YDL193W) + RER2 (YBR002C)
2. di-trans, poly-cis-polyprenyl diphosphate (C80) + H2O => a di-trans, poly-cis-polyprenol + diphosphate (EC 3.1.4.-; RXN-9970)
   no enzyme is linked to this step in the database
3. a di-trans, poly-cis-polyprenol + NADPH + H+ => a dolichol + NADP+ (EC 1.3.1.94; RXN-9971)
   enzyme: polyprenol reductase [Homo sapiens], encoded by SRD5A3 (Q9H8P0)
   enzyme: polyprenol reductase [Saccharomyces cerevisiae], encoded by DFG10 (YIL049W)
4. a dolichol + CTP => a dolichyl phosphate + H+ + CDP (EC 2.7.1.108; DOLICHOL-KINASE-RXN)
   enzyme: dolichol kinase [Saccharomyces cerevisiae], encoded by SEC59 (YMR013C); located in endoplasmic reticulum

Genes (6): NUS1, SRT1, RER2, SRD5A3, DFG10, SEC59

Identifier: PWY-6129
Pathway class: Fatty Acid and Lipid Biosynthesis
Linked pathways: a dolichyl phosphate -> protein N-glycosylation initial phase (eukaryotic)
Expected taxonomic range: Eukaryota
Key reactions: cis-prenyltransferase
